# AHDC1
Type: protein
Organism: Homo sapiens
Identifier: Q5TGY3
Protein name: Transcription factor Gibbin

Curated causal relations that act on it:
miR-4784 (microRNA) increases the expression of AHDC1.
  Evidence (PMID 19933931; Mus musculus): The activation state of the IGF-1 signal transduction cascade reciprocally regulates miR-1 expression through the Foxo3a transcription factor;